veralipride
Cavia porcellus, Comparative Toxicogenomics Database, MeSH C027429

Veralipride results in decreased expression of protein:
- FCGR2B (PMID 10075867)
